Pathway: poly(ribitol phosphate) teichoic acid biosynthesis
Organism: Staphylococcus aureus (strain bovine RF122 / ET3-1)

Class: Cell wall biogenesis

Member: Ribitol-5-phosphate cytidylyltransferase 1, gene tarI1 (SAB0194), UniProt Q2YV73, EC 2.7.7.40
  D-ribitol 5-phosphate + CTP + H(+) = CDP-L-ribitol + diphosphate [RHEA:12456]
  Function: Catalyzes the transfer of the cytidylyl group of CTP to D-ribitol 5-phosphate.
  Evidence for the pathway: by sequence model
Member: Ribitol-5-phosphate cytidylyltransferase 2, gene tarI2 (SAB0190), UniProt Q2YV76, EC 2.7.7.40
  D-ribitol 5-phosphate + CTP + H(+) = CDP-L-ribitol + diphosphate [RHEA:12456]
  Evidence for the pathway: by sequence model
